Target: SRPRA
Organism: Homo sapiens
Identifier: P08240
Protein name: Signal recognition particle receptor subunit alpha

Regulation collected from pathway and interaction resources:
SRP54 (Signal recognition particle subunit SRP54) activates SRPRA [CA1, Cui2007, HINT, SIGNOR, Wang; PMID 12913112, 27241309, 33053321, 34020957, 30649417]
Transcription factors without a cited paper, each regulates transcription of SRPRA: E2F4 [ARACNe-GTEx, PAZAR, RegNetwork, TRED, DoRothEA confidence A]
Binding partners, no direction known: RUSC2 [HPRD, SPIKE; PMID 16169070]

Intercellular roles and location: intracellular